qidan
Homo sapiens, Comparative Toxicogenomics Database, MeSH C526714

Interactions in context:
- qidan inhibits the reaction [Oleic Acid results in decreased expression of IRS2 protein] (PMID 36592823)
- qidan inhibits the reaction [Oleic Acid results in decreased expression of PINK1 protein] (PMID 36592823)
- qidan inhibits the reaction [Oleic Acid results in decreased expression of PRKN protein] (PMID 36592823)
- qidan inhibits the reaction [Oleic Acid results in increased expression of SQSTM1 protein] (PMID 36592823)

Effects on cell and tissue processes:
- qidan inhibits the reaction [[Oleic Acid affects autophagy] which results in decreased autolysosome], in Hep G2 Cells (PMID 36592823)
- qidan inhibits the reaction [[Oleic Acid affects cholesterol metabolic process] which results in increased abundance of Cholesterol], in Hep G2 Cells (PMID 36592823)
- qidan inhibits the reaction [[Oleic Acid affects glucose metabolic process] which results in decreased abundance of Glucose], in Hep G2 Cells (PMID 36592823)
- qidan inhibits the reaction [[Oleic Acid affects glucose metabolic process] which results in decreased uptake of 2-(N-(7-nitrobenz-2-oxa-1,3-diazol-4-yl)amino)-2-deoxyglucose], in Hep G2 Cells (PMID 36592823)
- qidan inhibits the reaction [Oleic Acid results in increased lipid droplet formation], in Hep G2 Cells (PMID 36592823)
- qidan inhibits the reaction [[Oleic Acid results in increased lipid oxidation] which results in increased abundance of Malondialdehyde], in Hep G2 Cells (PMID 36592823)
- qidan inhibits the reaction [Oleic Acid affects mitophagy], in Hep G2 Cells (PMID 36592823)
- qidan inhibits the reaction [[Oleic Acid affects reactive oxygen species metabolic process] which results in increased abundance of Reactive Oxygen Species], in Hep G2 Cells (PMID 36592823)
- qidan inhibits the reaction [[Oleic Acid affects triglyceride metabolic process] which results in increased abundance of Triglycerides], in Hep G2 Cells (PMID 36592823)
